a holo [SpnD polyketide synthase] (cpd48945) in ModelSEED biochemistry

formula C14H26N3O8PR2S, charge 0; SMILES *[NH2+][C@@H](COP(=O)([O-])OCC(C)(C)[C@@H](O)C(=O)NCCC(=O)NCCS)C(*)=O

MetaCyc SpnD-PKS

Formed in:
- NADPH + 2 H+ + Malonyl-CoA + (10S)-10-methyl-3,5,9,11,15-pentahydroxyheptadec-6-enoyl-[SpnD polyketide synthase] + a holo [SpnE polyketide synthase] <=> H2O + NADP + CoA + CO2 + (12S)-12-methyl-5,7,11,13,17-pentahydroxynonadec-2,8-dienoyl-[SpnE polyketide synthase] + a holo [SpnD polyketide synthase] (rxn57748)
Consumed in:
- NADPH + 2 H+ + Malonyl-CoA + (4S)-3,5,9-trihydroxy-4-methylundecanoyl-[SpnC polyketide synthase] + a holo [SpnD polyketide synthase] <=> H2O + NADP + CoA + CO2 + (6S)-5,7,11-trihydroxy-6-methyl-tridec-2-enoyl-[SpnD polyketide synthase] + a holo [SpnC polyketide synthase] (rxn57799)